Relations of Homo sapiens MIR4521 in Comparative Toxicogenomics Database, through Pathway Commons

MIR4521 is affected by Licochalcone B [PMID 33647349]; chromium(6+) [PMID 35101437]; doxorubicin [PMID 26842497]; methylisothiazolinone [PMID 31629900]; paraquat [PMID 25314302]; sodium arsenite [PMID 29207610].